Candidate Homo sapiens genes, from OCR of the figure and alias matching: GMPS, CD4, PDC

Caption: (A) Schematic of the human hematopoietic hierarchy. Dashed lines indicate recently discovered differentiation paths. mono, monocyte; gran, granulocyte; ery, erythroid; mega, megakaryocyte; CD4, CD4+ T cell; CD8, CD8+ T cell; B, B cell; NK, natural killer cell; mDC, myeloid dendritic cell; pDC, plasmacytoid dendritic cell; MPP, multipotent progenitor; LMPP, lymphoid‐primed multipotent progenitor; CMP, common myeloid progenitor; CLP, common lymphoid progenitor; GMP, granulocyte–macrophage progenitor; MEP, megakaryocyte–erythroid progenitor. Figure adapted from Corces et al (). (B) Quantitative depiction of hematopoietic hierarchy, in which erythroid commitment is the predominant and default pathway of differentiation. Figure adapted from Boyer et al (). (C) Visualization of hematopoietic hierarchy in which lineage commitment occurs on a continuum rather than in punctuated stages, a perspective motivated by recent single‐cell transcriptomic studies. Figure adapted from Grootens et al ().
Paper: The genetics of human hematopoiesis and its disruption in disease. Erik L Bao, et al. EMBO Mol Med. 2019 Aug;11(8):e10316. PMC6685084, F1
Pathway figure: The genetics of human hematopoiesis and its disruption in disease
